Regulator: FLNA (filamin A)
Species: Homo sapiens
Database: CollecTRI2
Regulator class: candidate transcription cofactor
Content: signed links from curated resources and from text mining of abstracts (ExTRI2); counts in brackets are statements of an increase or a decrease

Activated targets (42):
- ANXA2 (annexin A2): ExTRI2; PMID 36399251
- ARF1 (ARF GTPase 1): ExTRI2; PMID 24089482
- ARHGAP35 (Rho GTPase activating protein 35): ExTRI2; PMID 26594644
- BRCA1 (BRCA1 DNA repair associated): ExTRI2; PMID 30405761, 35541909
- CASR (calcium sensing receptor): ExTRI2 (4 up, 1 down); PMID 27872158, 15657061
- CCND1 (cyclin D1): ExTRI2 (2 up, 1 down); PMID 29100390, 26733502, 24828612
- CCND3 (cyclin D3): ExTRI2; PMID 30098401
- CDC25C (cell division cycle 25C): ExTRI2; PMID 21325883
- CDC42 (cell division cycle 42): ExTRI2; PMID 28855378, 19929439
- CDKN2B (cyclin dependent kinase inhibitor 2B): ExTRI2; PMID 12515610
- CREB1 (cAMP responsive element binding protein 1): ExTRI2; PMID 19172190
- CTSB (cathepsin B): ExTRI2; PMID 27407006
- DRD2 (dopamine receptor D2): ExTRI2 (5 up, 0 down); PMID 22259062, 25068602, 12393939, 33428965, 33664708, 27188791, 26733942
- FCGR1A (Fc gamma receptor Ia): ExTRI2; PMID 18322202
- FOLH1 (folate hydrolase 1): ExTRI2 (3 up, 0 down); PMID 16809768, 27713116
- GP1BA (glycoprotein Ib platelet subunit alpha): ExTRI2 (3 up, 0 down); PMID 26133172, 20713593, 15623510, 15574123, 33979555
- ICAM1 (intercellular adhesion molecule 1): ExTRI2; PMID 22298782
- IL2 (interleukin 2): ExTRI2; PMID 16849481
- INSR (insulin receptor): ExTRI2 (2 up, 0 down); PMID 33075426, 7208431
- ITGB1 (integrin subunit beta 1): ExTRI2 (4 up, 1 down); PMID 30288957, 28175289, 20171211, 37678551, 18177638
- KCNJ2 (potassium inwardly rectifying channel subfamily J member 2): ExTRI2; PMID 12923176
- KCNN2 (potassium calcium-activated channel subfamily N member 2): ExTRI2; PMID 24951510
- LAMC1 (laminin subunit gamma 1): ExTRI2; PMID 20167606
- LDLR (low density lipoprotein receptor): ExTRI2; PMID 27522265
- LTA (lymphotoxin alpha): ExTRI2 (2 up, 0 down); PMID 22298782
- MAP2K7 (mitogen-activated protein kinase kinase 7): ExTRI2; PMID 20156194
- MAPK1 (mitogen-activated protein kinase 1): ExTRI2 (3 up, 0 down); PMID 16611986, 22857000
- MAPK14 (mitogen-activated protein kinase 14): ExTRI2; PMID 20857334, 22489840
- MAPK8 (mitogen-activated protein kinase 8): ExTRI2 (2 up, 0 down); PMID 18667433, 20156194
- MET (MET proto-oncogene, receptor tyrosine kinase): ExTRI2 (3 up, 0 down); PMID 20473907, 32195017
- MMP2 (matrix metallopeptidase 2): ExTRI2; PMID 33125133
- MMP9 (matrix metallopeptidase 9): ExTRI2 (5 up, 5 down); PMID 24390612, 27407006, 24241900, 24218340, 21652675, 17389601, 24870795, 33125133
- MYCN (MYCN proto-oncogene, bHLH transcription factor): ExTRI2; PMID 35441138
- PAK1 (p21 (RAC1) activated kinase 1): ExTRI2 (3 up, 0 down); PMID 36704846, 12198493, 31237474
- RAC1 (Rac family small GTPase 1): ExTRI2 (3 up, 2 down); PMID 23843620, 36704846, 19929439, 25182765
- RHOA (ras homolog family member A): ExTRI2 (7 up, 2 down); PMID 28175289, 29462287, 24205360, 30602618, 26594644, 17572668, 19929439
- RNF41 (ring finger protein 41): ExTRI2; PMID 25759396
- RRAS (RAS related): ExTRI2; PMID 30288957
- SRC (SRC proto-oncogene, non-receptor tyrosine kinase): ExTRI2; PMID 26594644
- SSTR2 (somatostatin receptor 2): ExTRI2 (3 up, 0 down); PMID 25068602, 33428965, 29931263, 24828612, 33664708, 35992099, 6550813
- STAT3 (signal transducer and activator of transcription 3): ExTRI2; PMID 35441138
- VEGFA (vascular endothelial growth factor A): ExTRI2 (2 up, 0 down); PMID 29100390, 26733502

Repressed targets (29):
- SCNN1A (sodium channel epithelial 1 subunit alpha): ExTRI2; PMID 23161538
- BST2 (bone marrow stromal cell antigen 2): ExTRI2 (1 up, 2 down); PMID 26742839
- KLRK1 (killer cell lectin like receptor K1): ExTRI2; PMID 35058930
- EGR1 (early growth response 1): ExTRI2; PMID 35563324
- EGFR (epidermal growth factor receptor): ExTRI2 (3 up, 2 down); PMID 29272322, 24908328, 19213840
- SFN (stratifin): ExTRI2 (0 up, 4 down); PMID 30074213
- TP53 (tumor protein p53): ExTRI2 (0 up, 2 down); PMID 35441138, 17825253
- FLNB (filamin B): ExTRI2 (0 up, 2 down); PMID 28175289, 24205360
- TNF (tumor necrosis factor): ExTRI2; PMID 35058930
- CASP3 (caspase 3): ExTRI2; PMID 35441138
- CFL1 (cofilin 1): ExTRI2; PMID 17572668
- CTNNB1 (catenin beta 1): ExTRI2; PMID 34774991
- FOXC1 (forkhead box C1): ExTRI2; PMID 15684392
- HCN1 (hyperpolarization activated cyclic nucleotide gated potassium channel 1): ExTRI2 (0 up, 2 down); PMID 24403084
- SSTR5 (somatostatin receptor 5): ExTRI2 (1 up, 1 down); PMID 37435448, 33428965
- IFNG (interferon gamma): ExTRI2; PMID 35058930
- CDKN1B (cyclin dependent kinase inhibitor 1B): ExTRI2; PMID 30098401
- ARFGEF2 (ARF guanine nucleotide exchange factor 2): ExTRI2; PMID 24089482
- RASGRF1 (Ras protein specific guanine nucleotide releasing factor 1): ExTRI2; PMID 17389601
- RAP1A (RAP1A, member of RAS oncogene family): ExTRI2; PMID 29100390
- PKD2 (polycystin 2, transient receptor potential cation channel): ExTRI2 (2 up, 1 down); PMID 25861040, 22802962
- IGF1R (insulin like growth factor 1 receptor): ExTRI2 (0 up, 3 down); PMID 7208431, 33075426
- CHEK1 (checkpoint kinase 1): ExTRI2; PMID 14660646
- AR (androgen receptor): ExTRI2 (1 up, 2 down); PMID 12682292, 28432720
- CHEK2 (checkpoint kinase 2): ExTRI2; PMID 14660646
- ADAM17 (ADAM metallopeptidase domain 17): ExTRI2; PMID 21652675
- AKT1 (AKT serine/threonine kinase 1): ExTRI2 (2 up, 3 down); PMID 20473907, 26572583, 20332112, 26134617, 21359179, 35316942, 26552704
- NLRC5 (NLR family CARD domain containing 5): ExTRI2; PMID 33090288
- CFTR (CF transmembrane conductance regulator): ExTRI2 (1 up, 1 down); PMID 23636454, 20351101

Targets with no sign in the literature, given a positive sign by the database's default rules (31):
- SAV1 (salvador family WW domain containing protein 1): ExTRI2; PMID 36857526
- CAV1 (caveolin 1): ExTRI2; PMID 18598695
- SRF (serum response factor): ExTRI2; PMID 27104924
- G3BP1 (G3BP stress granule assembly factor 1): ExTRI2; PMID 36806943
- CDK1 (cyclin dependent kinase 1): ExTRI2; PMID 29462287
- CYP1A1 (cytochrome P450 family 1 subfamily A member 1): ExTRI2; PMID 33500536
- TGFB1 (transforming growth factor beta 1): ExTRI2; PMID 32179481
- VIM (vimentin): ExTRI2; PMID 32389644
- PRNP (prion protein (Kanno blood group)): ExTRI2; PMID 20650901, 20697352
- SMTN (smoothelin): ExTRI2; PMID 30990690, 36857526
- LUZP1 (leucine zipper protein 1): ExTRI2; PMID 30990690, 30990684
- ITGAL (integrin subunit alpha L): ExTRI2; PMID 30568657
- TLR2 (toll like receptor 2): ExTRI2; PMID 37762230
- KCNK2 (potassium two pore domain channel subfamily K member 2): ExTRI2; PMID 29234037
- MMP1 (matrix metallopeptidase 1): ExTRI2; PMID 35359350
- SST (somatostatin): ExTRI2; PMID 30589642, 25068602
- PXN (paxillin): ExTRI2; PMID 21359179
- SYK (spleen associated tyrosine kinase): ExTRI2; PMID 31471375
- TMPRSS11A (transmembrane serine protease 11A): ExTRI2; PMID 15095404
- MAPT (microtubule associated protein tau): ExTRI2; PMID 35613261
- ARHGAP24 (Rho GTPase activating protein 24): ExTRI2; PMID 16862148
- SYNPO (synaptopodin): ExTRI2; PMID 33860543
- CDH5 (cadherin 5): ExTRI2; PMID 21660952
- CCR5 (C-C motif chemokine receptor 5): ExTRI2; PMID 37762230
- XRCC1 (X-ray repair cross complementing 1): ExTRI2; PMID 33500536
- CXCR4 (C-X-C motif chemokine receptor 4): ExTRI2; PMID 37762230, 22870205
- ITGB3 (integrin subunit beta 3): ExTRI2; PMID 25849143
- PTK2 (protein tyrosine kinase 2): ExTRI2; PMID 21359179
- ELN (elastin): ExTRI2; PMID 26059211
- MTOR (mechanistic target of rapamycin kinase): ExTRI2; PMID 37457922
- OPRM1 (opioid receptor mu 1): ExTRI2; PMID 17897634
